# RCC1 domain-containing protein 1
KEGG ortholog K28425
Symbol: RCCD1

## Functional classification
* KEGG Orthology (KO) > Brite Hierarchies > Protein families: genetic information processing > Chromosome and associated proteins
* Chromosome and associated proteins > Eukaryotic type > Histone modification proteins > Other histone modification proteins

## Genes in model organisms
* Homo sapiens (human): RCCD1
* Mus musculus (house mouse): Rccd1
* Drosophila melanogaster (fruit fly): CG6678
* Rattus norvegicus (rat): Rccd1
* Danio rerio (zebrafish): rccd1

## References
* Wu J et al. RCCD1 depletion attenuates TGF-beta-induced EMT and cell migration by stabilizing cytoskeletal microtubules in NSCLC cells. Cancer Lett 400:18-29 (2017) PMID:28455245
